trimethylarsine oxide
Homo sapiens, Comparative Toxicogenomics Database, MeSH C052920

Trimethylarsine oxide results in increased expression of mRNA:
- CYP1A1, NQO1 (PMID 24161444)

Interactions in context:
- AHR mutant form inhibits the reaction [trimethylarsine oxide results in increased expression of CYP1A1 protein] (PMID 24161444)
- trimethylarsine oxide results in decreased expression of and affects the localization of AHR protein (PMID 24161444)
- trimethylarsine oxide promotes the reaction [Tetrachlorodibenzodioxin results in increased expression of and results in increased activity of CYP1A1 protein] (PMID 24161444)
- trimethylarsine oxide promotes the reaction [Tetrachlorodibenzodioxin results in increased expression of CYP1A1 mRNA] (PMID 24161444)
- trimethylarsine oxide results in increased expression of and results in increased activity of CYP1A1 protein (PMID 24161444)
- NFE2L2 mutant form inhibits the reaction [trimethylarsine oxide results in increased expression of NQO1 protein] (PMID 24161444)
- trimethylarsine oxide results in increased expression of and affects the localization of NFE2L2 protein (PMID 24161444)
- trimethylarsine oxide promotes the reaction [sulforaphane results in increased expression of and results in increased activity of NQO1 protein] (PMID 24161444)
- trimethylarsine oxide promotes the reaction [sulforaphane results in increased expression of NQO1 mRNA] (PMID 24161444)
- trimethylarsine oxide promotes the reaction [Tetrachlorodibenzodioxin results in increased expression of and results in increased activity of NQO1 protein] (PMID 24161444)
- trimethylarsine oxide promotes the reaction [Tetrachlorodibenzodioxin results in increased expression of NQO1 mRNA] (PMID 24161444)
- trimethylarsine oxide results in increased expression of and results in increased activity of NQO1 protein (PMID 24161444)

Effects on cell and tissue processes:
- trimethylarsine oxide results in increased reactive oxygen species biosynthetic process, in Hep G2 Cells (PMID 24161444)
